One subsystem of Published model iRS1563, a genome-scale metabolic model of Zea mays: 3 reactions and 6 genes.
The model file names no subsystems; reactions are grouped by the subsystem or pathway that their identifiers have in BiGG, VMH, KEGG or MetaCyc, so a group may be only a fragment of its pathway.

reaction | equation | compartment | EC | gene rule | PMID
(5-L-glutamyl)-peptide:taurine 5-glutamyltransferase | Taurine + (5-L-Glutamyl)-peptide => Peptide + 5-L-Glutamyl-taurine | cytoplasm | - | LOC103651084 and LOC103646469 and LOC100216722 and LOC100280321 | -
3-Sulfino-L-alanine carboxy-lyase | H+ + 3-Sulfino-L-alanine <=> CO2 + Hypotaurine | cytoplasm | - | LOC100216664 | -
acetyl-phosphate:sulfite S-acetyltransferase (acyl-phosphate hydrolysing, 2-oxoethyl-forming) | Orthophosphate + Sulfoacetaldehyde <=> Sulfite + Acetyl phosphate | cytoplasm | - | AC234201.1_FG003 | -

Genes: LOC103651084, LOC103646469, LOC100216722, LOC100280321, LOC100216664, AC234201.1_FG003

Subsystem: Taurine and hypotaurine metabolism